MNXR187560: reaction in the MetaNetX namespace

Reaction: (3R)-1,2-didehydro-3-hydroxy-16-methoxy-2,3-dihydrotabersonine = 3-epoxy-16-methoxy-2,3-dihydrotabersonine
Mass and charge balanced.
Compounds:
- (3R)-1,2-didehydro-3-hydroxy-16-methoxy-2,3-dihydrotabersonine (MNXM176648; chebi:136640), C22H27N2O4, charge 1, SMILES CC[C@]12C=CC[NH+]3CC[C@]4(C(=NC5=C4C=CC(OC)=C5)[C@@](O)(C(=O)OC)C1)[C@@H]32
- 3-epoxy-16-methoxy-2,3-dihydrotabersonine (MNXM818419; metacycM:CPD-19893), C22H27N2O4, charge 1, SMILES CC[C@]12C=CC[NH+]3CC[C@@]4(C5=C(C=C(OC)C=C5)NC45OC5(C(=O)OC)C1)[C@@H]32

The same reaction in each source database:
- MetaCyc RXN-18617: (3R)-3-hydroxy-16-methoxy-1,2-didehydro-2,3-dihydrotabersonine => 3-epoxy-16-methoxy-2,3-dihydrotabersonine
- ModelSEED rxn47639: (3R)-3-hydroxy-16-methoxy-1,2-didehydro-2,3-dihydrotabersonine = 3-epoxy-16-methoxy-2,3-dihydrotabersonine
